Caption: The canonical signaling pathway of cannabinoid receptors (CBRs). Here we display a largely simplified example of the main signaling pathways initiated by the binding of a cannabinoid agonist to a CBR, either CB1R or CB2R. The canonical binding pathway involves the coupling of Gi/0 proteins. The α subunits will display different actions, as α0 will lead to inactivation of Ca2+ voltage related channels and K+ channels. Activation; αi will lead to inhibition of adenylate cyclase (AC) and 3’,5’-cyclic adenosine monophosphate (cAMP) formation, this will inhibit the MEK/ERK/MAPK cascade, resulting in the cellular survival/death decision. In some instances, CBRs might couple to Gs proteins and, therefore, αs will stimulate cAMP [,,-]. PKA, protein kinase A; MEK, mitogen-activated protein kinase kinase; ERK, extracellular signal-regulated kinase; MAPK, mitogen-activated protein kinase.
Paper: Involvement of the cannabinoid system in chronic inflammatory intestinal diseases: opportunities for new therapies. Priscila A. Lima, et al. Intest Res. 2022 Oct;20(4):392-417. PMC9650335, F1
Pathway figure: Involvement of the cannabinoid system in chronic inflammatory intestinal diseases: opportunities for new therapies
